Organism: Homo sapiens
Source: CollecTRI2
Regulator class: DNA-binding transcription factor
Content: signed links from curated resources and from text mining of abstracts (ExTRI2); counts in brackets are statements of an increase or a decrease

Activated targets (16):
- CCL2 (C-C motif chemokine ligand 2): ExTRI2; PMID 7942299
- CXCL10 (C-X-C motif chemokine ligand 10): ExTRI2; PMID 36178084
- CXCL8 (C-X-C motif chemokine ligand 8): ExTRI2; PMID 7942299
- FKBP10 (FKBP prolyl isomerase 10): ExTRI2; PMID 36463181
- HCN4 (hyperpolarization activated cyclic nucleotide gated potassium channel 4): ExTRI2; PMID 21674500
- IFNG (interferon gamma): ExTRI2 (5 up, 0 down); PMID 26014909, 9120021, 15908253, 7537278, 22925731
- IL10 (interleukin 10): ExTRI2 (2 up, 1 down); PMID 15908253, 19412539, 14977992
- IL4 (interleukin 4): ExTRI2; PMID 7537278
- IL6 (interleukin 6): ExTRI2 (2 up, 0 down); PMID 8070847, 7537278
- LIF (LIF interleukin 6 family cytokine): ExTRI2; PMID 6607121
- LTA (lymphotoxin alpha): ExTRI2; PMID 7537278
- NXNL1 (nucleoredoxin like 1): ExTRI2, NTNU Curated; PMID 19843539
- STAT1 (signal transducer and activator of transcription 1): ExTRI2; PMID 36178084
- TMEM44 (transmembrane protein 44): ExTRI2; PMID 36463181
- TNF (tumor necrosis factor): ExTRI2 (4 up, 0 down); PMID 7721344, 7537278
- TRIB3 (tribbles pseudokinase 3): ExTRI2; PMID 36463181

Repressed targets (5):
- CABP5 (calcium binding protein 5): ExTRI2 (1 up, 1 down); PMID 21917795, 21674500
- CD274 (CD274 molecule): ExTRI2; PMID 34795289
- DZANK1 (double zinc ribbon and ankyrin repeat domains 1): ExTRI2; PMID 20808945
- KAT14 (lysine acetyltransferase 14): ExTRI2; PMID 20808945
- VSX2 (visual system homeobox 2): ExTRI2; PMID 21917795

Targets with no sign in the literature, given a positive sign by the database's default rules (2):
- ABCB1 (ATP binding cassette subfamily B member 1): ExTRI2; PMID 9532008
- ZNF133 (zinc finger protein 133): ExTRI2; PMID 23049806

Regulator: VSX1 (visual system homeobox 1)
